MNXR118350: 3,6,7,4'-tetramethylquercetin 3'-methyltransferase

Reaction: casticin + S-adenosyl-L-methionine = S-adenosyl-L-homocysteine + H(+) + Artemetin
Mass and charge balanced.
Compounds:
- casticin (MNXM103563; chebi:69355), C19H18O8, charge 0, SMILES COC1=C(O)C=C(C2=C(OC)C(=O)C3=C(O)C(OC)=C(OC)C=C3O2)C=C1
- S-adenosyl-L-methionine (MNXM1363767; chebi:59789), C15H23N6O5S, charge 1, SMILES C[S+](CC[C@H]([NH3+])C(=O)[O-])C[C@H]1O[C@@H](N2C=NC3=C2N=CN=C3N)[C@H](O)[C@@H]1O
- S-adenosyl-L-homocysteine (MNXM1102167; chebi:57856), C14H20N6O5S, charge 0, SMILES NC1=NC=NC2=C1N=CN2[C@@H]1O[C@H](CSCC[C@H]([NH3+])C(=O)[O-])[C@@H](O)[C@H]1O
- H(+) (MNXM1; mnx:PROTON), H, charge 1, SMILES [H+]
- Artemetin (MNXM42697; chebi:175930), C20H20O8, charge 0, SMILES COC1=CC2=C(C(=O)C(OC)=C(C3=CC(OC)=C(OC)C=C3)O2)C(O)=C1OC
EC numbers: 2.1.1

The same reaction in each source database:
- MetaCyc RXN-13847 (3,6,7,4'-tetramethylquercetin 3'-methyltransferase): S-adenosyl-L-methionine + 3,6,7,4'-tetramethylquercetagetin => 3,6,7,3',4'-pentamethylquercetagetin + S-adenosyl-L-homocysteine + H+
- ModelSEED rxn44435 (3,6,7,4'-tetramethylquercetin 3'-methyltransferase): S-Adenosyl-L-methionine + 3,6,7,4'-tetramethylquercetagetin = S-Adenosyl-homocysteine + H+ + 3,6,7,3',4'-pentamethylquercetagetin
